mvaT regulon
Pseudomonas aeruginosa PAO1, Abasy Atlas

Regulator gene: PA4315, transcriptional regulator MvaT

Activated targets (2):
- ptxS (PA2259), transcriptional regulator PtxS: strong evidence
- oprD (PA0958), porin: strong evidence

Repressed targets (8):
- oprN (PA2495), Multidrug efflux outer membrane protein OprN: strong evidence
- rsmZ (PA3621.1), regulatory RNA RsmZ: strong evidence
- cupA1 (PA2128), fimbrial subunit CupA1: strong evidence
- aotJ (PA0888), arginine/ornithine binding protein AotJ: strong evidence
- mexF (PA2494), resistance-nodulation-cell division (RND) multidrug efflux transporter MexF: strong evidence
- cupC1 (PA0992), fimbrial subunit CupC1: strong evidence
- mexE (PA2493), resistance-nodulation-cell division (RND) multidrug efflux membrane fusion protein MexE: strong evidence
- cupB1 (PA4086), fimbrial subunit CupB1: strong evidence

Targets with no stated sign (1):
- sigX (PA1776), RNA polymerase sigma factor SigX: strong evidence
